Organism: Dictyostelium discoideum
Source: Gene Ontology annotations (dictyBase)

Targets (3):
- pikA (P54673), phosphatidylinositol-4,5-diphosphate 3-kinase: target of protein kinase regulator activity, direct assay, during or as part of cellular response to cAMP, PMID 15534002
- pikB (P54674), phosphatidylinositol-4,5-diphosphate 3-kinase: target of protein kinase regulator activity, direct assay, during or as part of cellular response to cAMP, PMID 15534002
- erkB (Q54QB1), ERK subfamily protein kinase: target of protein kinase regulator activity, direct assay, PMID 9551080

Protein: rasG
Regulator gene: DDB_G0293434, Ras GTPase
